MNXR161227: Phospholipid: diacylglycerol acyltransferase (16:1(9Z)/20:4(5Z,8Z,11Z,14Z)/16:0)

Reaction: 1,2-Diacyl-sn-glycerol(16:1(9Z)/20:4(5Z,8Z,11Z,14Z)) + Phosphatidylethanolamine(14:0/16:0) = Triacylglycerol (16:1(9Z)/20:4(5Z,8Z,11Z,14Z)/16:0) + 1-tetradecanoyl-sn-glycero-3-phosphoethanolamine
Not balanced or not checked.
Compounds:
- 1,2-Diacyl-sn-glycerol(16:1(9Z)/20:4(5Z,8Z,11Z,14Z)) (MNXM1091528; biggM:12dgr1619Z204n6)
- Phosphatidylethanolamine(14:0/16:0) (MNXM1093835; biggM:pe140160)
- Triacylglycerol (16:1(9Z)/20:4(5Z,8Z,11Z,14Z)/16:0) (MNXM1094199; biggM:tag1619Z204n6160)
- 1-tetradecanoyl-sn-glycero-3-phosphoethanolamine (MNXM1369092; chebi:84299), C19H40NO7P, charge 0, SMILES CCCCCCCCCCCCCC(=O)OC[C@@H](O)COP(=O)([O-])OCC[NH3+]

The same reaction in each source database:
- BiGG PLDAGAT_HDE_ARA_PALM_PE_9_c (Phospholipid: diacylglycerol acyltransferase (16:1(9Z)/20:4(5Z,8Z,11Z,14Z)/16:0)): 1-Acyl-sn-glycero-3-phosphoethanolamine (n-C14:0) + Triacylglycerol (16:1(9Z)/20:4(5Z,8Z,11Z,14Z)/16:0) = 1,2-Diacyl-sn-glycerol(16:1(9Z)/20:4(5Z,8Z,11Z,14Z)) + Phosphatidylethanolamine(14:0/16:0)
